D-galactose 6-phosphate degradation in Streptococcus pyogenes serotype M5 (strain Manfredo)

Class: Carbohydrate metabolism

Sub-pathway: D-tagatose 6-phosphate from D-galactose 6-phosphate
Step 1 of 1: Galactose-6-phosphate isomerase subunit LacB, gene lacB (SpyM50393), UniProt A2RD12, EC 5.3.1.26
  aldehydo-D-galactose 6-phosphate = keto-D-tagatose 6-phosphate [RHEA:13033]
  Evidence for the pathway: by sequence model
